Pyruvate Carboxylase Deficiency
Source: PathBank, through Pathway Commons. Organism: Homo sapiens.
Genes (7): AARS1, AARS2, AGXT, GPT, GPT2, MPC1, PC
Small molecules (13): 2-oxoglutaric acid; ADP; ATP; L-alanine; L-glutamic acid; adenosine 5'-monophosphate; diphosphate(4-); glycine; glyoxylic acid; hydrogencarbonate; oxaloacetic acid; phosphate(3-); pyruvic acid
The pairs below are inferred automatically from reactions and complexes. Any citations are for those, not for the pair itself.

Binary relations derived from the pathway's reactions:
AGXT catalyses a step that precedes the step catalysed by AARS1, AARS2 [PMID 6783036]; GPT2 [PMID 6783036, 11863375]; GPT [PMID 1931970, 6783036]; PC.
GPT catalyses a step that precedes the step catalysed by AARS1 [PMID 1931970, 7654687, 9119391, 11863375, 16906134]; AARS2 [PMID 1931970]; AGXT [PMID 1931970, 6783036]; MPC1, PC.
GPT2 catalyses a step that precedes the step catalysed by AARS1, AARS2 [PMID 11863375]; AGXT [PMID 6783036, 11863375]; MPC1; PC [PMID 4826475, 9585002, 10229653, 11863375, 12437512, 18613815 and 4 more].
MPC1 catalyses a step that precedes the step catalysed by AGXT, GPT, GPT2; PC [PMID 4822737, 4826475, 9585002, 9597748, 10229653, 11945601 and 14 more].
ATP is consumed under control of AARS1, AARS2, PC.
glycine is consumed under control of AGXT.
Each of L-glutamic acid, 2-oxoglutaric acid is consumed under control of GPT, GPT2.
glyoxylic acid is consumed under control of AGXT [PMID 1703535, 2363689, 3416563, 12899834, 15802217].
L-alanine is consumed under control of AARS1, AARS2; AGXT [PMID 1703535, 9038835, 9783918]; GPT, GPT2 [PMID 11863375].
hydrogencarbonate is consumed under control of PC [PMID 4826475, 6548474, 9585002, 9597748, 10229653, 12437512 and 4 more].
pyruvic acid is consumed under control of AGXT, GPT, GPT2, PC.
ATP is used to produce ADP, adenosine 5'-monophosphate, diphosphate(4-), oxaloacetic acid, phosphate(3-).
glycine is used to produce L-alanine, glyoxylic acid.
L-glutamic acid is used to produce 2-oxoglutaric acid, L-alanine.
glyoxylic acid is used to produce glycine, pyruvic acid.
L-alanine is used to produce glycine [PMID 1703535, 9038835, 9783918, 15240345]; L-glutamic acid, diphosphate(4-), pyruvic acid; adenosine 5'-monophosphate [PMID 911815, 1874447, 1998498, 2176490, 2785919, 3170595 and 23 more].
hydrogencarbonate is used to produce ADP, oxaloacetic acid, phosphate(3-).
2-oxoglutaric acid is used to produce L-glutamic acid, pyruvic acid.
pyruvic acid is used to produce 2-oxoglutaric acid, ADP, L-alanine, glyoxylic acid, oxaloacetic acid, phosphate(3-).
Each of AARS1, AARS2 controls production of adenosine 5'-monophosphate, diphosphate(4-).
AGXT controls production of glycine [PMID 1703535, 9038835, 9783918]; glyoxylic acid, pyruvic acid; L-alanine [PMID 9783918, 10960483].
Each of GPT, GPT2 controls production of 2-oxoglutaric acid, L-glutamic acid, pyruvic acid; L-alanine [PMID 11863375].
PC controls production of ADP, oxaloacetic acid, phosphate(3-).
ATP reacts with L-alanine, hydrogencarbonate, pyruvic acid.
Each of glycine, L-glutamic acid, hydrogencarbonate reacts with pyruvic acid.
glyoxylic acid reacts with L-alanine.
L-alanine reacts with 2-oxoglutaric acid.
MPC1 controls transport of the chemical pyruvic acid.